carotenoid chi-ring synthase
KEGG ortholog K25074
Symbol: crtU
EC: 1.3.99.40

## Reactions catalysed
* Thiothece-474 + 2 Acceptor <=> Okenone + 2 Reduced acceptor (R07849)

## Pathways
* Carotenoid biosynthesis (map00906)
* Metabolic pathways (map01100)
* Biosynthesis of secondary metabolites (map01110)

## Modules
* Okenone biosynthesis, bacteria, lycopene => okenone (M01043)

## Functional classification
* Enzymes > 1. Oxidoreductases > 1.3  Acting on the CH-CH group of donors > 1.3.99  With unknown physiological acceptors > 1.3.99.40  carotenoid chi-ring synthase

## Cross-references
* COG: COG3349

## References
* Vogl K and Bryant DA. Elucidation of the biosynthetic pathway for Okenone in Thiodictyon sp. CAD16 leads to the discovery of two novel carotene ketolases. J Biol Chem 286:38521-32 (2011) doi:10.1074/jbc.M111.280131
* Vogl K and Bryant DA. Biosynthesis of the biomarker okenone: chi-ring formation. Geobiology 10:205-15 (2012) doi:10.1111/j.1472-4669.2011.00297.x
